CDP-1-(11Z)-octadecenoyl,2-hexadecanoyl-sn-glycerol (cpd30201) in ModelSEED biochemistry

Formed in:
- CTP + 3 H+ + 1-(9Z)-octadecenoyl,2-hexadecanoyl-sn-glycerol 3-phosphate <=> PPi + CDP-1-(11Z)-octadecenoyl,2-hexadecanoyl-sn-glycerol (rxn35159)
Consumed in:
- L-Inositol + CDP-1-(11Z)-octadecenoyl,2-hexadecanoyl-sn-glycerol <=> CMP + 2 H+ + 1-Phosphatidyl-D-myo-inositol (1-(9Z)-octadecenoyl,2-hexadecanoyl, 18:1(9Z)/16:0) (rxn35156)
- Glycerol-3-phosphate + CDP-1-(11Z)-octadecenoyl,2-hexadecanoyl-sn-glycerol <=> CMP + Phosphatidylglycerophosphate (1-(9Z)-octadecenoyl,2-hexadecanoyl, 18:1(9Z)/16:0) (rxn35179)